arachidic acid
Paracyclopina nana, Comparative Toxicogenomics Database, MeSH C094477

Effects on cell and tissue processes:
- [2,2',4,4'-tetrabromodiphenyl ether affects fatty acid biosynthetic process] which results in decreased abundance of arachidic acid, in Body Regions (PMID 27825063)
